# quinol---cytochrome c reductase cytochrome c subunit, bacillus type
KEGG ortholog K03888
Symbol: qcrC
EC: 7.1.1.8

Pathways:
* Oxidative phosphorylation (map00190)
* Metabolic pathways (map01100)

Modules:
* Cytochrome bc1 complex respiratory unit (M00151)

Functional classification:
* Enzymes > 7. Translocases > 7.1  Catalysing the translocation of protons > 7.1.1  Linked to oxidoreductase reactions > 7.1.1.8  quinol---cytochrome-c reductase

Genes in model organisms:
* Bacillus subtilis subsp. subtilis 168: qcrC

Cross-references:
* COG: COG1290 COG2010

References:
* Sone N et al. Bacillus stearothermophilus qcr operon encoding rieske FeS protein, cytochrome b6, and a novel-type cytochrome c1 of quinol-cytochrome c reductase. J Biol Chem 271:12457-62 (1996) PMID:8647852
* Yu J and Le Brun NE. Studies of the cytochrome subunits of menaquinone:cytochrome c reductase (bc complex) of Bacillus subtilis. Evidence for the covalent attachment of heme to the cytochrome b subunit. J Biol Chem 273:8860-6 (1998) PMID:9535866
